MNXR178522: RXN0-6723.c

Reaction: CPLX0-8071 (MNXM507189) = G6276-MONOMER (MNXM521721) + allantoin (MNXM738834)
Not balanced or not checked.

The same reaction in each source database:
- ModelSEED rxn28787 (RXN0-6723.c): Allantoin + G6276-MONOMER = CPLX0-8071
